Ncstn
Organism: Mus musculus
Protein name: Nicastrin

Receptors in cell-cell communication lists:
1. App (Amyloid-beta precursor protein): listed by Baccin 2020; most lists have ligand and receptor the other way round; membrane ligand; curators' verdict: incorrect